Prkcq, protein kinase C, theta (Mus musculus)
=============================================

Lipid-related gene in the LIPID MAPS Proteome Database (LMP000951). Gene ID 18761. UniProt Q02111.

Synonyms: A130035A12Rik; AW494342; PKC-0; PKC-theta; PKCtheta; Pkcq
Map Location: 2 A1 2 8.42 cM
Catalytic Activity: ATP + a protein = ADP + a phosphoprotein.
Cofactor: Note=Magnesium. ;
Enzyme Regulation: Novel PKCs (PRKCD, PRKCE, PRKCH and PRKCQ) are calcium-insensitive, but activated by diacylglycerol (DAG) and phosphatidylserine. Three specific sites; Thr-538 (activation loop of the kinase domain), Ser-676 (turn motif) and Ser-695 (hydrophobic region), need to be phosphorylated for its full activation.
Function: Calcium-independent, phospholipid- and diacylglycerol (DAG)-dependent serine/threonine-protein kinase that mediates non- redundant functions in T-cell receptor (TCR) signaling, including T-cells activation, proliferation, differentiation and survival, by mediating activation of multiple transcription factors such as NF-kappa-B, JUN, NFATC1 and NFATC2. In TCR-CD3/CD28-co-stimulated T-cells, is required for the activation of NF-kappa-B and JUN, which in turn are essential for IL2 production, and participates to the calcium-dependent NFATC1 and NFATC2 transactivation. Mediates the activation of the canonical NF-kappa-B pathway (NFKB1) by direct phosphorylation of CARD11 on several serine residues, inducing CARD11 association with lipid rafts and recruitment of the BCL10-MALT1 complex, which then activates IKK complex, resulting in nuclear translocation and activation of NFKB1. May also play an indirect role in activation of the non- canonical NF-kappa-B (NFKB2) pathway. In the signaling pathway leading to JUN activation, acts by phosphorylating the mediator STK39/SPAK and may not act through MAP kinases signaling. Plays a critical role in TCR/CD28-induced NFATC1 and NFATC2 transactivation by participating in the regulation of reduced inositol 1,4,5-trisphosphate generation and intracellular calcium mobilization. After costimulation of T-cells through CD28 can phosphorylate CBLB and is required for the ubiquitination and subsequent degradation of CBLB, which is a prerequisite for the activation of TCR. During T-cells differentiation, plays an important role in the development of T-helper 2 (Th2) cells following immune and inflammatory responses, and, in the development of inflammatory autoimmune diseases, is necessary for the activation of IL17-producing Th17 cells. May play a minor role in Th1 response. Upon TCR stimulation, mediates T-cell protective survival signal by phosphorylating BAD, thus protecting T-cells from BAD-induced apoptosis, and by up-regulating BCL-X(L)/BCL2L1 levels through NF-kappa-B and JUN pathways. In platelets, regulates signal transduction downstream of the ITGA2B, CD36/GP4, F2R/PAR1 and F2RL3/PAR4 receptors, playing a positive role in 'outside-in' signaling and granule secretion signal transduction. May relay signals from the activated ITGA2B receptor by regulating the uncoupling of WASP and WIPF1, thereby permitting the regulation of actin filament nucleation and branching activity of the Arp2/3 complex. May mediate inhibitory effects of free fatty acids on insulin signaling by phosphorylating IRS1, which in turn blocks IRS1 tyrosine phosphorylation and downstream activation of the PI3K/AKT pathway. Phosphorylates MSN (moesin) in the presence of phosphatidylglycerol or phosphatidylinositol. Phosphorylates PDPK1 at 'Ser-504' and 'Ser-532' and negatively regulates its ability to phosphorylate PKB/AKT1.
Similarity: Belongs to the protein kinase superfamily. AGC Ser/Thr protein kinase family. PKC subfamily.
Similarity: Contains AGC-kinase C-terminal domain.
Similarity: Contains protein kinase domain.
Subcellular Location: Cytoplasm . Cell membrane ; Peripheral membrane protein . Note=In resting T-cells, mostly localized in cytoplasm. In response to TCR stimulation, associates with lipid rafts and then localizes in the immunological synapse.
Subunit: Interacts with GLRX3 (via N-terminus). Interacts with ECT2.
GO function: ATP binding (IEA); metal ion binding (IEA); protein kinase C activity (IDA)
GO process: inflammatory response (IEA); intracellular signal transduction (IMP); negative regulation of insulin receptor signaling pathway (IEA); negative regulation of T cell apoptotic process (IEA); positive regulation of interleukin-2 biosynthetic process (IMP); positive regulation of NF-kappaB transcription factor activity (IEA); positive regulation of T cell activation (IMP); positive regulation of T cell proliferation (IMP); protein phosphorylation (IDA)
GO component: cytoplasm (IDA); immunological synapse (IDA); plasma membrane (IDA)
Domains: AGC-kinase, C-terminal; C2 domain; Diacylglycerol/phorbol-ester binding; Protein kinase C, delta/epsilon/eta/theta types; Protein kinase C, theta; Protein kinase C-like, phorbol ester/diacylglycerol-binding domain; Protein kinase domain; Protein kinase, ATP binding site; Protein kinase, C-terminal; Protein kinase-like domain; Serine/threonine-protein kinase, active site; Serine/threonine/dual specificity protein kinase, catalytic domain